Organism: Escherichia coli K-12 MG1655
Source: RegulonDB 14.5
Location: 3254319-3255207, forward strand
Promoter sequences: the transcription start is the capital letter

Genes in order:
1. yhaK (b3106): bicupin-related protein
2. yhaL (b3107): uncharacterized protein YhaL

Transcription units:
- yhaK, yhaL; activated by YhaJ. Weak evidence.

Operon: yhaKL
